Pathway figure: Effects of acute and repeated administration of propofol on the mesolimbic system
Paper: Neurobiology of Propofol Addiction and Supportive Evidence: What Is the New Development?. Ming Xiong, et al. Brain Sci. 2018 Feb;8(2):36. PMC5836055, F1
Possible Homo sapiens genes, matched automatically to the figure's text: NLRP1, FOSB

Caption: Effects of acute and repeated administration of propofol on the mesolimbic system. (A) Homeostatic state of body: The Ventral Tegmental Area-Nucleus Accumbens (VTA-NAc) circuit is a part of mesolimbic pathway and in homeostatic state of the body is involved in mediating individual’s responses to natural rewards like food, water, sex, and nurturing. This circuit comprises of dopamine neuron cell bodies in the Ventral Tegmantal Area (VTA) and their axons terminate in the Nucleus Accumbens (NAc) []. (B) Acute administration of propofol: Nanomolar (0.1–1 nM) concentrations of propofol enhanced VTA dopamine neuron activity by increasing the glutamatergic transmission to VTA dopamine neurons via presynaptic D1 dopamine receptors. This increased Dopaminergic (DA) neuron’s activity may cause increase dopamine levels in the NAc []. As such, acute intraperitoneal administration of sub-anesthetic and anesthetic doses of propofol resulted in increased dopamine levels in NAc []. Dopamine release in the NAc has been associated with motivation, reinforcement and reward processing [,]. (C) Repeated administration of propofol: Repeated intraperitoneal injection of propofol resulted in upregulation of dopamine receptor D1 and its downstream signaling molecules phosphorylated-EKR (p-ERK) and thereby the oncogene homolog B delta variant (ΔFosB) in the NAc [,]. The neuronal and synaptic plasticity in the VTA-NAc circuit, as seen with other drugs of abuse [,], may play a role in development of these changes. However, any experimental verification to support this theory remains to be elucidated. ΔFosB has been demonstrated to contribute to drug addiction by regulating expression of target genes in the reward pathway [,]. This evidence may hint towards a similar mechanism underlying propofol addiction and thus needs further research supporting this proposition.
